Relations of Homo sapiens SMIM14 in Comparative Toxicogenomics Database, through Pathway Commons
Pathway Commons computed the links between genes from records about chemicals. Many just mean that two genes share a chemical or a treatment in the cited papers.

SMIM14 has its expression controlled by INS [PMID 28628672]; NOG [PMID 27188386]; TP73.
SMIM14 is affected by 17beta-estradiol [PMID 23019147]; 17beta-hydroxy-5alpha-androstan-3-one [PMID 29581250]; 2-deoxy-D-glucose [PMID 33770205]; 3-isobutyl-1-methyl-7H-xanthine [PMID 28628672]; 4,4'-sulfonyldiphenol [PMID 31601247]; 5-aza-2'-deoxycytidine [PMID 23300844]; 5-fluorouracil [PMID 16510598]; Docetaxel [PMID 33770205]; Manganese [PMID 17175027]; Mercury [PMID 16823088]; N(alpha)-methyl-L-tryptophan [PMID 31054353]; aflatoxin B1 [PMID 20106945, 27153756]; alpha phellandrene [PMID 25075043]; ampicillin [PMID 21632981]; aristolochic acid A [PMID 33212167]; benzo[a]pyrene [PMID 20106945, 21632981, 22316170, 32234424]; benzo[a]pyrene diol epoxide I [PMID 20018196]; bisphenol A [PMID 28628672]; bleomycin A2 [PMID 33770205]; calcitriol [PMID 21592394]; carbamazepine [PMID 25979313]; cisplatin [PMID 23300844, 27392435]; coumestrol [PMID 19167446]; cyclosporin A [PMID 20106945, 21632981, 25562108, 27989131]; dexamethasone [PMID 28628672].
SMIM14 is affected by dicrotophos [PMID 28302478]; dinophysistoxin 1 [PMID 28939011]; dioxygen [PMID 17175027]; dorsomorphin [PMID 27188386]; doxorubicin [PMID 29803840]; genistein [PMID 23019147]; hydroxyurea [PMID 33770205]; indometacin [PMID 28628672]; manganese(II) chloride [PMID 17175027]; methyl methanesulfonate [PMID 23649840]; niclosamide [PMID 31398420, 36318118]; p-chloromercuribenzoic acid [PMID 26272509, 27188386]; panobinostat [PMID 33770205]; paracetamol [PMID 22230336, 33387578]; silicon dioxide [PMID 25895662]; sirolimus [PMID 21245298]; sodium arsenite [PMID 29361514, 34032870]; sunitinib [PMID 31533062]; temozolomide [PMID 31758290]; testosterone [PMID 21592394]; thapsigargin [PMID 22378314]; trichostatin A [PMID 24935251, 26272509, 27188386]; tunicamycin [PMID 22378314, 29453283]; urethane [PMID 28818685]; valproic acid [PMID 23179753, 25979313, 26272509, 27188386, 28001369].